Curated lipid reactions of one Homo sapiens enzyme (SwissLipids):

- (5Z,8Z,11Z,14Z)-eicosatetraenoate + O2 => (11R)-hydroperoxy-(5Z,8Z,12E,14Z)-eicosatetraenoate [RHEA:42281]
- O2 + (5Z,8Z,11Z,14Z)-eicosatetraenoate => (15R)-hydroperoxy-(5Z,8Z,11Z,13E)-eicosatetraenoate [RHEA:42285]
- (5Z,8Z,11Z,14Z)-eicosatetraenoate + 2 O2 => Prostaglandin G2 [RHEA:42597]
- Prostaglandin G2 + hydrogen donor => A + Prostaglandin H2 + H2O [RHEA:42601]
- 2-(5Z,8Z,11Z,14Z)-eicosatetraenoylglycerol + 2 O2 => 2-glyceryl-prostaglandin G2 [RHEA:45289]
- hydrogen donor + 2-glyceryl-prostaglandin G2 => 2-glyceryl-prostaglandin H2 + A + H2O [RHEA:45293]
- (5S,6E,8Z,11Z,14Z)-5-hydroxyicosa-6,8,11,14-tetraenoate + O2 + hydrogen donor => H2O + A + 5(S),11(R)-DiHETE(1-) [RHEA:48805]
- hydrogen donor + O2 + (5S,6E,8Z,11Z,14Z)-5-hydroxyicosa-6,8,11,14-tetraenoate => H2O + A + 5(S),15(S)-DiHETE(1-) [RHEA:48809]
- O2 + (4Z,7Z,10Z,13Z,16Z,19Z)-docosahexaenoate + hydrogen donor => A + 17R-hydroxy-(4Z,7Z,10Z,13Z,15E,19Z)-docosahexaenoate + H2O [RHEA:48817]
- (5S,6E,8Z,11Z,14Z)-5-hydroxyicosa-6,8,11,14-tetraenoate + O2 + hydrogen donor => A + 5(S),15(R)-DiHETE(1-) + H2O [RHEA:48813]
- 1 O2 + 1 hydrogen donor + 1 (4Z,7Z,10Z,13Z,16Z,19Z)-docosahexaenoate => 1 H2O + 1 A + 1 13-hydroxy-(4Z,7Z,10Z,14E,16Z,19Z)-docosahexaenoate [RHEA:48821]
- (5Z,8Z,11Z,14Z,17Z)-eicosapentaenoate + O2 + hydrogen donor => H2O + 15R-HEPE + A [RHEA:48841]
- O2 + hydrogen donor + (5Z,8Z,11Z,14Z,17Z)-eicosapentaenoate => 18R-HEPE + H2O + A [RHEA:48837]
- hydrogen donor + (7Z,10Z,13Z,16Z,19Z)-docosapentaenoate + O2 => A + H2O + 13R-hydroxy-(7Z,10Z,14E,16Z,19Z)-docosapentaenoate [RHEA:48853]
- (15S)-hydroperoxy-(5Z,8Z,11Z,13E)-eicosatetraenoate + AH2 => (5Z,8Z,11Z,13E,15S)-hydroxyeicosatetraenoate + A + H2O [RHEA:48857]
- hydrogen donor + (5Z,8Z,11Z,14Z,17Z)-eicosapentaenoate + O2 => A + (15S)-hydroxy-(5Z,8Z,11Z,13E,17Z)-eicosapentaenoate + H2O [RHEA:50197]
- O2 + hydrogen donor + (5Z,8Z,11Z,14Z,17Z)-eicosapentaenoate => H2O + A + (18S)-hydroxy-(5Z,8Z,11Z,14Z,16E)-eicosapentaenoate [RHEA:50201]
- 2 O2 + 1 (8Z,11Z,14Z)-eicosatrienoate => 1 prostaglandin G1 [RHEA:50425]
- 1 hydrogen donor + 1 prostaglandin G1 => 1 Prostaglandin H1 + 1 H2O + 1 A [RHEA:50433]
- 2 O2 + 1 (5Z,8Z,11Z,14Z,17Z)-eicosapentaenoate => 1 prostaglandin G3 [RHEA:50445]
- 1 hydrogen donor + 1 prostaglandin G3 => 1 H2O + 1 A + 1 prostaglandin H3 [RHEA:50449]
- 1 (5Z,8Z,11Z,14Z,17Z)-eicosapentaenoate + 1 O2 + 1 hydrogen donor => 1 A + 1 (11R)-hydroxy-(5Z,8Z,12E,14Z,17Z)-eicosapentaenoate + 1 H2O [RHEA:50849]
- 1 O2 + 1 hydrogen donor + 1 (5Z,8Z,11Z,14Z)-eicosatetraenoate => 1 A + 1 H2O + 1 (11R)-hydroxy-(5Z,8Z,12E,14Z)-eicosatetraenoate [RHEA:50853]
- 1 O2 + 1 hydrogen donor + 1 (5Z,8Z,11Z,14Z)-eicosatetraenoate => 1 (15R)-hydroxy-(5Z,8Z,11Z,13E)-eicosatetraenoate + 1 A + 1 H2O [RHEA:50857]
- 1 (9Z,12Z)-octadecadienoate + 1 hydrogen donor + 1 O2 => 1 13-hydroxy-(9Z,11E)-octadecadienoate + 1 A + 1 H2O [RHEA:50861]
- 1 O2 + 1 (9Z,12Z)-octadecadienoate + 1 hydrogen donor => 1 9-hydroxy-(10E,12Z)-octadecadienoate + 1 H2O + 1 A [RHEA:50865]
- 1 2-(5Z,8Z,11Z,14Z-eicosatetraenoyl)-sn-glycero-3-phosphocholine + 1 O2 + 1 hydrogen donor => 1 A + 1 H2O + 1 2-[(11R)-hydroxy-(5Z,8Z,12E,14Z)-eicosatetraenoyl]-sn-glycero-3-phosphocholine [RHEA:53677]
- 1 hydrogen donor + 1 O2 + 1 2-(5Z,8Z,11Z,14Z-eicosatetraenoyl)-sn-glycero-3-phosphocholine => 1 A + 1 H2O + 1 2-[(15R)-hydroxy-(5Z,8Z,11Z,13E)-eicosatetraenoyl]-sn-glycero-3-phosphocholine [RHEA:53681]
- 1 O2 + 1 hydrogen donor + 1 2-(5Z,8Z,11Z,14Z-eicosatetraenoyl)-sn-glycero-3-phosphocholine => 1 H2O + 1 2-[(15S)-hydroxy-(5Z,8Z,11Z,13E)-eicosatetraenoyl]-sn-glycero-3-phosphocholine + 1 A [RHEA:53685]
- 2 O2 + 1 2-(5Z,8Z,11Z,14Z-eicosatetraenoyl)-sn-glycero-3-phosphocholine => 1 2-(prostaglandin G2)-sn-glycero-3-phosphocholine [RHEA:54213]
- 1 hydrogen donor + 1 2-(prostaglandin G2)-sn-glycero-3-phosphocholine => 1 H2O + 1 A + 1 2-(prostaglandin H2)-sn-glycero-3-phosphocholine [RHEA:54217]
- 1 2-(5Z,8Z,11Z,14Z-eicosatetraenoyl)-sn-glycero-3-phosphoethanolamine + 2 O2 => 1 2-(prostaglandin G2)-sn-glycero-3-phosphoethanolamine [RHEA:54205]
- 1 2-(prostaglandin G2)-sn-glycero-3-phosphoethanolamine + 1 hydrogen donor => 1 H2O + 1 A + 1 2-(prostaglandin H2)-sn-glycero-3-phosphoethanolamine [RHEA:54209]

Name of this entry: PTGS2 (Prostaglandin G/H synthase 2, P35354), Homo sapiens.